RHEA:66920: 6-deoxy-6-sulfo-D-fructose transaldolase

Enzyme classification: EC 2.2.1.14, 6-deoxy-6-sulfo-D-fructose transaldolase
Equation: 6-deoxy-6-sulfo-D-fructose + D-erythrose 4-phosphate = (2S)-3-sulfolactaldehyde + D-sedoheptulose 7-phosphate
Left side:
- 6-deoxy-6-sulfo-D-fructose [6-deoxy-6-sulfo-D-fructofuranose(1−)]: CHEBI:77133; formula C6H11O8S, charge -1; SMILES O=S(=O)([O-])C[C@H]1OC(O)(CO)[C@@H](O)[C@@H]1O
- D-erythrose 4-phosphate [D-erythrose 4-phosphate(2−)]: CHEBI:16897; formula C4H7O7P, charge -2; SMILES O=C[C@H](O)[C@H](O)COP(=O)([O-])[O-]
Right side:
- (2S)-3-sulfolactaldehyde [L-3-sulfolactaldehyde(1−)]: CHEBI:90109; formula C3H5O5S, charge -1; SMILES O=C[C@H](O)CS(=O)(=O)[O-]
- D-sedoheptulose 7-phosphate [sedoheptulose 7-phosphate(2−)]: CHEBI:57483; formula C7H13O10P, charge -2; SMILES O=C(CO)[C@@H](O)[C@H](O)[C@H](O)[C@H](O)COP(=O)([O-])[O-]
Reaction SMILES (left to right): O=S(=O)([O-])C[C@H]1OC(O)(CO)[C@@H](O)[C@@H]1O.[H]C(=O)[C@H](O)[C@H](O)COP(=O)([O-])[O-]>>[H]C(=O)[C@H](O)CS(=O)(=O)[O-].O=C(CO)[C@@H](O)[C@H](O)[C@H](O)[C@H](O)COP(=O)([O-])[O-]
Status: approved, chemically balanced.
Cross-references: MetaCyc RXN-22107

Enzymes curated in Swiss-Prot (2 proteins, 2 organisms):
- Priestia aryabhattai (Bacillus aryabhattai): sftT, 6-deoxy-6-sulfo-D-fructose transaldolase (A0A7W3N5X5; experimental; PMID:32919372)
- Priestia megaterium (strain ATCC 12872 / QMB1551) (Bacillus megaterium): sqvA, 6-deoxy-6-sulfo-D-fructose transaldolase (D5E1T2; experimental; PMID:36805128)

Literature: PMID:32919372
